MNXR186469: reaction in the MetaNetX namespace

Reaction: 4alpha-carboxy-5alpha-cholesta-7,24-dien-3beta-ol + 6 FERRICYTOCHROME-B5 + 4 H2O = 6 FERROCYTOCHROME-B5 + 3 O2 + 4alpha-methyl-5alpha-cholesta-7,24-dien-3beta-ol
Not balanced or not checked.
Compounds:
- 4alpha-carboxy-5alpha-cholesta-7,24-dien-3beta-ol (MNXM10247; metacycM:CPD-12928), C28H43O3, charge -1, SMILES CC(C)=CCC[C@@H](C)[C@H]1CC[C@H]2C3=CC[C@H]4[C@H](C(=O)[O-])[C@@H](O)CC[C@]4(C)[C@H]3CC[C@]12C
- FERRICYTOCHROME-B5 (MNXM726595; seedM:cpd27029), C34H30FeN4O4*, charge -1, SMILES [*][Fe-]123N4C5=CC6=C(C=C)C(C)=C(C=C7C(C)=C(CCC(=O)[O-])C(=[N+]71)[CH+]C1=C(CCC(=O)[O-])C(C)=C(C=C4C(C=C)=C5C)N12)N63
- H2O (WATER; mnx:WATER), H2O, charge 0, SMILES [H]O[H]
- FERROCYTOCHROME-B5 (MNXM726613; seedM:cpd27031), C34H30FeN4O4*, charge -2, SMILES [*][Fe-2]123N4C5=CC6=C(C=C)C(C)=C(C=C7C(C)=C(CCC(=O)[O-])C(=[N+]71)[CH+]C1=C(CCC(=O)[O-])C(C)=C(C=C4C(C=C)=C5C)N12)N63
- O2 (MNXM735438; chebi:15379), O2, charge 0, SMILES O=O
- 4alpha-methyl-5alpha-cholesta-7,24-dien-3beta-ol (MNXM8154; metacycM:CPD-12860), C28H46O, charge 0, SMILES CC(C)=CCC[C@@H](C)[C@H]1CC[C@H]2C3=CC[C@H]4[C@H](C)[C@@H](O)CC[C@]4(C)[C@H]3CC[C@]12C

The same reaction in each source database:
- ModelSEED rxn45734: 3 O2 + 5 H+ + 24-dehydrolophenol + 6 FERROCYTOCHROME-B5 = 4 H2O + 4alpha-carboxy-5alpha-cholesta-7,24-dien-3beta-ol + 6 FERRICYTOCHROME-B5
